Text mining of the figure suggests these Homo sapiens genes: RGMA, MAG, LINGO1, EPHA4, RHOA, C3

Caption: Inhibitory molecules and therapeutic targets within the Rhopathway. Diverse growth inhibitory molecules from myelin and reactive astrocytes interact with various receptors signaling through a converging downstream pathway within the axon after injury to the central nervous system. The activation of RhoA represents a key mechanism of this cascade. NgR1 forms a receptor complex with LINGO1 and p75NTR or TROY, which is required for Nogo-66 signaling. Cleavage of p75NTR through α-secretase and γ-secretase leads to the release of its intracellular domain, which transmits the inhibitory signal. The Amino-Nogo sequence of Nogo-A activates RhoA through an unknown receptor. The increase in intracellular calcium is involved in RhoA-activation. Interference with RhoA-activation blocks the integration of the inhibitory signal into the injured axon and results in axonal re-growth. At the upstream level, Nogo antibodies prevent the inhibition of Nogo-A-mediated outgrowth. Soluble NgR-Fc or NgROMNI -Fc block the binding of myelin inhibitors to NgR1 or NgR2 and the NgR1 agonist NEP1-40 also interferes with binding to NgR1. Ephrin signaling can be blocked by unclustered EphA4-Fc. RhoA-activation itself is inhibited by C3 transferase and by “small molecules”, such as the NSAID ibuprofen. Y27623 and fasudil inhibit the downstream target ROCK (CSPGs chondroitin sulfate proteoglycans, MAG myelin-associated glycoprotein, OMgp oligodendrocyte-myelin glycoprotein, ROCK Rho-kinase, RGMa repulsive guidance molecule–A)
Paper: Small-molecule-induced Rho-inhibition: NSAIDs after spinal cord injury. M. A. Kopp, et al. Cell Tissue Res. ;349(1):119-132. PMC3744771, Fig. 1
Pathway figure: Inhibitory molecules and therapeutic targets within the Rhopathway
